# dTDP-4-amino-2,3,4,6-tetradeoxy-D-glucose N,N-dimethyltransferase
KEGG ortholog K13330
Symbol: spnS
EC: 2.1.1.324

## Reactions catalysed
* dTDP-4-amino-2,3,4,6-tetradeoxy-D-glucose + 2 S-Adenosyl-L-methionine <=> dTDP-D-forosamine + 2 S-Adenosyl-L-homocysteine (R08932)
* S-Adenosyl-L-methionine + dTDP-4-amino-2,3,4,6-tetradeoxy-D-glucose <=> S-Adenosyl-L-homocysteine + dTDP-4-(methylamino)-2,3,4,6-tetradeoxy-D-glucose (R11452)
* S-Adenosyl-L-methionine + dTDP-4-(methylamino)-2,3,4,6-tetradeoxy-D-glucose <=> S-Adenosyl-L-homocysteine + dTDP-D-forosamine (R11453)

## Pathways
* Polyketide sugar unit biosynthesis (map00523)
* Metabolic pathways (map01100)
* Biosynthesis of secondary metabolites (map01110)
* Biosynthesis of nucleotide sugars (map01250)

## Modules
* dTDP-D-forosamine biosynthesis (M00802)

## Functional classification
* Enzymes > 2. Transferases > 2.1  Transferring one-carbon groups > 2.1.1  Methyltransferases > 2.1.1.324  dTDP-4-amino-2,3,4,6-tetradeoxy-D-glucose N,N-dimethyltransferase

## References
* Hong L et al. In vitro characterization of the enzymes involved in TDP-D-forosamine biosynthesis in the spinosyn pathway of Saccharopolyspora spinosa. J Am Chem Soc 130:4954-67 (2008) doi:10.1021/ja0771383
* Waldron C et al. Cloning and analysis of the spinosad biosynthetic gene cluster of Saccharopolyspora spinosa. Chem Biol 8:487-99 (2001) doi:10.1016/S1074-5521(01)00029-1
